Target: MEN1
Organism: Homo sapiens
Identifier: O00255
Protein name: Menin

Regulation collected from pathway and interaction resources:
1. KMT2A (Histone-lysine N-methyltransferase 2A) activates MEN1 [BioGRID, DIP, ELM, HINT, HPRD, InnateDB, IntAct, SPIKE; PMID 16618927, 17671196, 20818375, 22327296, 20961854, 22936661, 15199122, 16239140, 18598942, 20153263, 14992727, 17145710, 19075677]
2. ATM (Serine-protein kinase ATM) acts on MEN1 [HPRD, PhosphoSite, SPIKE, iPTMnet, phosphoELM; PMID 21264250, 17525332]
3. Signalling regulators without a cited paper, each activates MEN1: PAK1 [PhosphoNetworks, Wang]
4. FOXO1 (Forkhead box protein O1) induces transcription of MEN1 [ExTRI, NTNU.Curated; PMID 22166975]
5. MYC (Myc proto-oncogene protein) induces transcription of MEN1 [DoRothEA-A, HTRI, HTRIdb, RegNetwork, TRED, DoRothEA confidence A; PMID 12695333]
6. hsa-miR-24-3p targets the mRNA of MEN1 [miRTarBase; PMID 22761894]
7. Phosphorylation at Ser399 by ATM [HPRD, PhosphoSite, phosphoELM]
8. Binding partners, no direction known: ARHGAP26 [SPIKE; PMID 12169273]; GFAP [HPRD, SPIKE; PMID 12169273, 16189514]; HDAC1 [SPIKE; PMID 16997566]; KMT2B [DIP, ELM, HINT, HPRD; PMID 22327296, 23995757, 14992727]; MYH9 [HPRD, SPIKE; PMID 14508515, 17145710]; NFKB2 [DIP, HPRD; PMID 11526476]; NME1 [SPIKE; PMID 16997566]; RPA2 [DIP, HPRD, Lit-BM-17, SPIKE; PMID 12509449, 16189514, 16997566]; RUNX2 [SPIKE; PMID 15150273]; SIN3A [SPIKE; PMID 16997566]; SMAD1 [BioGRID, HPRD, SPIKE; PMID 12649288, 15150273]; SMAD3 [HPRD, SPIKE; PMID 11274402, 16189514, 16997566]; SMAD5 [HPRD, SPIKE; PMID 12649288, 15150273]; VIM [HPRD, SPIKE; PMID 12169273, 16713569]; WDR5 [HINT, IntAct; PMID 15960975, 24981860]

Intercellular roles and location: intracellular, transmembrane